Pathway figure: Schematic representation of the hypothetical model of the copper stress signaling pathway in the development and metabolism in G
Paper: Cross Talk between Calcium and Reactive Oxygen Species Regulates Hyphal Branching and Ganoderic Acid Biosynthesis in Ganoderma lucidum under Copper Stress. Tan Gao, et al. Appl Environ Microbiol. 2018 Jul 1;84(13):e00438-18. PMC6007119, F10

Caption: Schematic representation of the hypothetical model of the copper stress signaling pathway in the development and metabolism in G. lucidum. A model of the events that occur in hyphal cells. The intracellular copper content increases rapidly under copper stress. Intracellular copper promotes the production of ROS and leads to a burst of ROS that is required for G. lucidum hyphal branching and secondary metabolism. The cytosolic Ca2+ concentration is also increased in response to the accumulation of ROS. In addition, the increase in cytosolic Ca2+ concentration activates antioxidases to reduce the ROS content and intracellular copper accumulation. The black solid arrows indicate data supported by our own experiments, and the dotted arrows indicate hypothetical steps.
